Deposition of Energy leads to Increase, Abnormal Neural Remodeling
Key event relationship 2837, AOP-Wiki
Upstream event: Deposition of Energy
Downstream event: Increase, Abnormal Neural Remodeling

Taxa (evidence): mouse (high), rat (low), dog (low)
Life stages: Adult (moderate), Not Otherwise Specified (low), Juvenile (low)
Sex: Male (high), Female (low), Unspecific (low)

Part of:
- Deposition of Energy Leading to Learning and Memory Impairment (AOP 483)

Description:
Energy deposition through ionizing radiation can lead to chemical changes including bond breakages and the generation of by-products, such as free radicals from water hydrolysis, which can change cellular homeostasis (Einor et al., 2016; Martinez-López & Hande, 2020; Reisz et al., 2014). This energy can come in many forms (i.e., gamma rays, X-rays, alpha particles, heavy ions, protons), to produce a range in complexity of damage (Drobny, 2013). When deposited onto neurons, oxidative stress can affect neuronal signaling through the induction of alterations to the neuronal architecture and synaptic activity. The energy can further cause necrosis and demyelination and decrease neurogenesis and synaptic complexity; these together are important to maintain the integrity of the neurons (Cekanaviciute et al., 2018; J. R. Fike et al., 1984; Hladik & Tapio, 2016). Furthermore, there can also be disruptions in neuronal signaling, as well as changes to drebrin cluster and postsynaptic density proteins (PSD), which are known to regulate dendritic spine morphogenesis. Together these can lead to abnormal neural remodeling (Takahashi et al., 2003).

Evidence collection:
The strategy for collating the evidence to support the relationship is described in Kozbenko et al 2022. Briefly, a scoping review methodology was used to prioritize studies based on a population, exposure, outcome, endpoint statement.

Weight of evidence:
Overall Weight of Evidence: Moderate

Biological plausibility:
Multiple reviews provide support of biological plausibility between deposition of energy and neuron remodeling. Numerous studies examine the effects of multiple radiation sources including gamma rays, X-rays, protons, heavy ions, alpha particles, and neutrons, on both in vivo and in vitro model systems. The collected data demonstrate changes in the physical and electrophysiological properties of neurons in response to ionizing radiation exposure (Cekanaviciute et al., 2018; Hladik & Tapio, 2016). Irradiation of the brain induces oxidative stress and inflammation, which is linked to the occurrence of neuronal alterations within the hippocampus, an important structure in the process of learning and memory (Jarrard, 1993; Monje et al., 2003; Rola et al., 2007: Lalkovičová et al., 2022). There is no clear understanding on how deposited energy directly affects neuron integrity; however, immature neurons are found to be more radiosensitive and exhibit significant changes in spine density, dendritic spine length, protein clustering, and decreased cell proliferation, leading to reduced dendritic complexity (Manda et al., 2008a ; Mizumatsu et al., 2003; Okamoto et al., 2009; Rola et al., 2005; Shirai et al., 2013). Many neurodegenerative conditions are related to changes in synaptic plasticity, including changes in neuronal connectivity, action potential, and synaptic protein levels (Vipan Kumar Parihar & Limoli, 2013). These alterations occur primarily within the hippocampus and dentate gyrus, two regions of the mammalian brain where adult neurogenesis can occur (Ming & Song, 2011) following ionizing radiation exposure.

Empirical evidence:
The empirical evidence collected for this KER stems from research using both in vitro and in vivo models. Abnormal neural remodeling encompasses changes to the physical and/or electrophysiological properties of neurons (Acharya et al., 2019; Klein et al., 2021). Most of the evidence examines the effects of moderate (0.1-0.5 Gy) or high (>2 Gy) dose irradiation on both in vivo and in vitro rodent models. Studies using X-ray and/or heavy ion irradiation ranging from 0.05 – 30 Gy identify similar alterations in dendritic spine structure, neurogenesis, and apoptosis (Allen et al., 2015; Cekanaviciute et al., 2018; J. R. Fike et al., 1984; Hladik & Tapio, 2016; Kiffer et al., 2020; Manda et al., 2008a; Mizumatsu et al., 2003; Okamoto et al., 2009; Vipan K. Parihar et al., 2016; Vipan K. Parihar; Rola et al., 2005; Tiller-Borcich et al., 1987; Panagiotakos et al., 2007). The low dose evidence (<0.1 Gy) stems from studies from heavy ion or alpha particle irradiation of hippocampal mouse tissue (Krukowski et al., 2018b; Vipan K. Parihar et al., 2016; Vipan K. Parihar, Allen, et al., 2015). High dose studies (2 Gy up to 90 Gy) show more extreme changes in neuron integrity through decreased CNPase levels, increased necrosis and reduced cytoskeleton proteins (Chiang et al., 1993; Jiang et al., 2014; Shirai et al., 2013).
Dose Concordance
Several studies support a dose-concordant relationship between energy deposition and abnormal neural remodeling. Dose-dependent increases in neuronal apoptosis/necrosis and decreases in F-actin, drebrin and synapsin I protein clusters are observed in a range of doses from 0.5 Gy to 10 Gy (Mizumatsu et al., 2003; Okamoto et al., 2009). Studies that examine changes in dendritic spines exhibit dose-dependent decreases in filopodia spines at 0.1 Gy to 10 Gy (Vipan K. Parihar, Pasha, et al., 2015; Vipan Kumar Parihar & Limoli, 2013). High-dose irradiation resulted in more severe damage in the white matter, including edema, demyelination, and necrosis at 15 Gy (Tiller-Borcich et al., 1987), as well as significant decreases in protein clusters at doses greater than 30 Gy (Shirai et al., 2013).
Across different types of radiation stressors, the data exhibits consistent dose-dependent changes to neuron integrity but of different magnitudes. A study examining the effects of 56Fe and 12C ions observed dose-dependent decreases in neurogenesis within each age group and type of irradiation. Overall, 56Fe irradiation of 9-month-old mice revealed a greater decrease in proliferating cells and immature neurons compared to 12C ions, except at 3 Gy, where there was a slightly greater number of proliferating cells (Rola et al., 2005). Similarly, compared to 16O particles, Parihar et al. found greater decreases in the numbers of dendritic branches and branch points when exposed to 48Ti particles; however, 16O particles led to a greater decrease in spine density (Parihar et al., 2015).
Time Concordance
Multiple studies support time concordance between deposition of energy and abnormal neural remodeling. Most of these studies identify persistent, time-dependent deterioration of the neuronal structure up to 4 months post-irradiation at doses ranging from 0.05 – 30 Gy and using radiation types of gamma rays, protons, X-rays, and heavy ions (Chakraborti et al., 2012; Vipan K. Parihar et al., 2016; Vipan K. Parihar, Allen, et al., 2015; Vipan K. Parihar, Pasha, et al., 2015; Vipan Kumar Parihar & Limoli, 2013). At 9 months post-irradiation (0.5 Gy of protons), Bellone et al. (2015) observed enhanced synaptic excitability, indicative of increases in synaptic density, and Rola et al., (2005) found that the number of proliferating neural precursor cells was lower than that at 3 months (1 and 3 Gy of 56Fe ions). At 24 h to 15 months post-irradiation (25 Gy of X-rays), Panagiotakos et al. (2007) showed unrepairable damage to both the subventricular zone and neural stem cell compartment in the female rat model. A study at 30 months (15 Gy of X-rays) revealed a reduction in computed tomography (CT) density, indicative of edema, demyelination, axonal swelling, and/or necrosis (J. R. Fike et al., 1984). In examining different radiation types, the time-response relationship could not be clearly identified due to differences in experimental design across studies. However, two studies analyzing PSD-95 expression, a protein involved in regulating synaptic plasticity, at 10- and 30-days post-irradiation found that 1 Gy of gamma ray irradiation led to similar time- dependent increases in PSD-95 compared to 1 Gy of proton irradiation (Vipan K. Parihar, Pasha, et al., 2015; Vipan Kumar Parihar & Limoli, 2013).
Incidence Concordance
No available data.
Essentiality
As deposition of energy is a physical stressor, it cannot be blocked by chemicals, however, it can be shielded (Al Zaman & Nizam, 2022). Further research is required to determine the effects of shielding radiation on abnormal neural remodeling. Since deposited energy initiates events immediately, the removal of deposited energy, a physical stressor, also supports the essentiality of the key event. Studies that do not deposit energy are observed to have no downstream effects.

Uncertainties and inconsistencies:
-
One study shows that at a high dose of 90 Gy (X-rays), hippocampal dendritic spine length is increased compared to the control (Shirai et al., 2013). Kiffer et al. found a decrease in spine length in the CA1 subregion of the hippocampus; however, there was an increase in spine length and dendritic complexity in the dorsal dentate gyrus after exposure to 0.5 Gy 1H and 0.1 Gy 16O (Kiffer et al., 2020). Further research involving different regions of the brain is required to identify the effects of deposition of energy on the dentate gyrus.
-
The study by Krukowski et al. (2018a), as highlighted in a review by Cekanaviciute et al. (2018), found a lack of cellular changes in hippocampal synapse loss and microgliosis in females subjected to low dose ionizing radiation. Another study highlighted in this review showed greater reduction in new neuronal survival in male than female mice in response to 28Si irradiation (Whoolery et al., 2017). Additional data is required to determine if these differences are sex-related or due to other factors. There is a lack of studies performed on female subjects to identify specific sex-related effects of deposited energy on neuron integrity.
-
Previous studies have found transient changes in neurogenesis after exposure to 56Fe ions at varying doses ranging from 10 cGy to 1 Gy (DeCarolis et al., 2014; Miry et al., 2021). These studies found early decreases in neurogenesis, although DeCarolis et al. reported that this reduction returned to normal as early as 7 days post-irradiation. In a separate study, Miry et al. (2021) found that at 12 months post-exposure, neurogenesis levels significantly exceeded controls. Other inconsistent studies include Acharya et al. (2019) and Bellone et al. (2015); the former reported decreases in CA1 pyramidal neuron excitability after exposure to 18 cGy of neutron radiation, whereas the latter study reported increases in post-synaptic excitability within CA1 neurons after 0.5 Gy of proton irradiation.
-
Chien et al. (2015) found no changes to survival or number of synapses in hippocampal neurons five days after 0.2 Gy of electron radiation.

Known modulating factors:
Modulating Factor | Details | Effects on the KER | References
Drug | SB415286 – a potent and selective cell-permeable, ATP-competitive GSK-3β inhibitor, as GSK-3β induces apoptosis in response to various conditions | Treatment with SB415286 provided significant neuroprotection against radiation necrosis within the brain at 45 Gy. | Jiang et al., 2014
Diet | N1-acetyl-N2-formyl-5-methoxykynuramine (AFMK) – a melatonin metabolite which has antioxidant properties. | AMFK treatment ameliorated levels of reactive oxygen species, and increased number of immature neurons and proliferating cells post-irradiation in vivo. Without the treatment, exposure to radiation led to a significant decrease in DCX positive cells by 81% and Ki-67 positive cells by 86%. (AMFK) treatment provided protection to immature neurons by 45.38% and proliferating cells by 52.35%. | Manda et al., 2008b
Drug | PLX5622-1200 ppm (PLX) diet that contains CSF1-R (colony stimulating factor 1 receptor) inhibitor that induces depletion of microglia within 3 days. | The PLX diet was able to significantly increase the levels of the presynaptic protein, synapsin 1 after exposure to helium irradiation. | Krukowski et al., 2018b

Quantitative understanding:
The table below provides some representative examples of quantitative linkages between the two key events. It was difficult to identify a general trend across all the studies due to differences in experimental design and reporting of the data. All data is statistically significant unless otherwise stated.
Dose Concordance
Reference | Experimental Description | Results
Acharya et al., 2019 | In vivo. Male mice were irradiated with 252Cf neutrons at a dose rate of 1 mGy per day for 180 days. The mice were then sacrificed, and brains were removed to conduct whole-cell electrophysiology on the pyramidal neurons in the dorsal hippocampus. | 18 cGy of neutron radiation caused pyramidal neurons to be more hyperpolarized with a mean difference score (Mdiff) of -2.56 mV. CA1 pyramidal neurons exhibited a decrease in excitability (Mdiff = 30.8 pA) at 18 cGy.
Parihar & Limoli, 2013 | In vivo. Male transgenic mice were exposed to cranial gamma irradiation at a dose of 1 or 10 Gy. This was done using a 137Cs irradiator at a dose rate of 2.07 Gy/min. After tissue harvesting, fluorescent imaging was performed on hippocampal neurons expressing the enhanced green fluorescent protein (EGFP) transgene to analyze changes in dendritic tree. | Dose-dependent reductions in the number of dendritic branch points, length, and area at both 10 and 30 days after gamma irradiation. Significant increase in PSD-95 (postsynaptic scaffolding protein) expression of 2.7-fold at 10 Gy at both time-points, and 1.7- and 2.2-fold increases for 1 Gy at 10 and 30 days, respectively. 1.8- and 3.7-fold decrease in filopodia at 1 and 10 Gy.
Parihar, Pasha et al., 2015 | In vivo. Male transgenic mice were exposed to whole body proton irradiation at a dose of 0.1 or 1 Gy. This was done using 250 MeV plateau phase protons at a dose rate of 0.25 Gy/min. Mice were sacrificed 10 or 30 days post-irradiation, then fluorescent imaging was performed on hippocampal neurons expressing the EGFP transgene to analyze changes in dendritic tree. Immunohistochemistry was also performed to measure synaptic proteins. | Dose-dependent increases in postsynaptic density protein 95 (PSD-95) expression of 1.8- (0.1 Gy) and 2.1-fold (1 Gy) at 30 days in the dentate gyrus after proton irradiation. Dose-dependent reduction in synaptophysin expression of 1.3- (0.1 Gy) and 1.9-fold (1 Gy) in the dentate hilus. Dose-dependent and time-dependent decreases in number of filopodia spines (2.9- and 3.7-fold decreases at 10 and 30 days at 1 Gy).
Mizumatsu et al., 2003 | In vivo. Male mice were exposed to cranial X-irradiation at 1, 2, 5 and 10 Gy (rate of 175 cGy/min). Confocal microscopy was then used to assess changes in neurogenesis and neuronal proliferation. | Numbers of immature neurons in the subgranular zone reduced by 36, 51, 56, and 67% at 1, 2, 5, and 10 Gy, respectively, indicative of decreased neurogenesis. Decrease in number of neural cells by 41, 53, and 61% at 2, 5, and 10 Gy, indicative of increased apoptosis.
Rola et al., 2005 | In vivo. Male mice received whole-body irradiation with iron or carbon ions at doses of 1, 2 or 3 Gy. These were delivered at dose rates of 0.87 ± 0.16 Gy/min and 1.23 ± 0.07 Gy/min for iron and carbon ions, respectively. Confocal microscopy and immunohistochemistry were then performed to analyze proliferating neurons and neurogenesis. | 56Fe irradiation led to 48% (1 Gy, 3 months old), 76% (3 Gy, 3 months), 81% (1 Gy, 9 months old), and 65% (3 Gy, 9 months) decreases in proliferating (Ki67-positive) cells in the dentate subgranular zone and 34% (1 Gy, 3 months), 71% (3 Gy, 3 months), 59% (1 Gy, 9 months), and 89% (3 Gy, 9 months) decreases in immature neurons (DCx-positive cells). 12C irradiation led to 25% (1 Gy, 9 months) and 72% (3 Gy, 9 months) decreases in Ki67-positive cells and 20% (1 Gy, 9 months) and 62% (3 Gy, 9 months) decreases in DCx-positive cells.
Chiang et al., 1993 | In vivo. Male mice were exposed to 2, 8, 20, 30, 36 and 45 Gy of X-irradiation at a dose rate of 238 cGy/min. ELISA was performed to analyze CNPase levels. | CNPase (myelin-associated enzyme) levels were decreased to approximately 85% after 20, 30, and 45 Gy before increasing to normal values at 15 days. At 60 days, 20 Gy CNPase levels peaked with an approximate increase to 110% before decreasing to 84% at 180 days. At 30 Gy, CNPase levels peaked after 120 days at 86% before decreasing to 64% after 270 days. At 45 Gy, CNPase levels continued to decrease to 73% 180 days post-irradiation.
Allen et al., 2015 | In vivo. Male mice received whole-body iron irradiation at 0.5 Gy (dose rate was not indicated). Golgi staining was performed for spine analysis and Sholl analysis for dendritic morphology quantification. | Dentate gyrus spine density 34% decreased after 0.5 Gy 56Fe irradiation. Dentate gyrus dendritic length decreased by 20% at 79.0 and 100.8 μm from soma and 27% at 120.9 and 130.2 μm from soma. CA1 basal spine density decreased by 32%. A peak decrease of 49% in CA1 dendritic length was observed at 77 μm from soma. CA3 apical spine density decreased by 20%.
Vipan K. Pariar et al., 2016 | In vivo. Male transgenic mice and male rats were exposed to charged particles (16O and 48Ti at 600 MeV/n) at dose rates between 0.05 and 0.25 Gy/min. After tissue harvesting, confocal imaging was used for EGFP expressing neurons to assess neuronal morphometry 15 weeks post exposure. | Total dendritic length was decreased by 25%, 28%, 33%, and 34%; number of dendritic branch points decreased by 25%, 27%, 25%, and 27% respectively; and number of dendritic branches by 15%, 83%, 32%, and 28%, for 16O – 5 cGy, 16O – 30 cGy, 48Ti – 5 cGy, and 48Ti – 30 cGy, respectively.
Shirai et al., 2013 | In vitro. Hippocampal cultures were exposed to 30, 60 and 90 Gy of X-irradiation at a rate of 86.7 cGy/min. Green fluorescent protein (GFP) transfection was used to analyze the effects of X-ray irradiation on dendritic spine morphology and density. Fluorescent immunohistochemistry was used to evaluate cytoskeletal proteins within dendritic spines. | Significant increase in dendritic spine length at 90 Gy by 1.2-fold. No change in width of dendritic spines. Number of F-actin clusters decreased by 1.4- (30 Gy), 1.57- (60 Gy), and 1.4-fold (90 Gy). Number of drebrin clusters decreased by 1.3- (30 and 60 Gy) and 1.4-fold (90 Gy).
Okamoto et al., 2009 | In vitro. Primary neurons from the hippocampi of fetal rats were exposed to 0.5, 4 and 10 Gy of X-irradiation. Immunofluorescence was performed to analyze synaptic proteins and TUNEL staining was performed to identify neuronal apoptosis. | Significant increase in apoptosis of neurons of 1.3- (0.5 Gy), 1.9- (4 Gy), and 2.5-fold (10 Gy) at 7 days post-irradiation and 1.4- (0.5 Gy), 2.3- (4 Gy), and 2.6-fold (10 Gy) at 14 days post-irradiation. Significant decrease in F-actin clusters of 1.4-fold (10 Gy) at 7 days, and 1.4- (4 Gy) and 1.5-fold (10 Gy) at 14 days. Significant decrease in drebrin of 1.8-fold (10 Gy) at 7 days, and 1.7- (4 Gy) and 1.5-fold (10 Gy) at 14 days. Significant decrease in Synapsin-I of 1.1-fold (10 Gy) at 14 days.
Vipan K. Parihar, Allen, et al., 2015 | In vivo. Male transgenic mice (with EGFP transgene) were exposed to 5-30 cGy of charged particles (16O and 48Ti) at dose rates between 0.5 and 1.0 Gy/min. After tissue harvesting, confocal microscopy, imaging and neuronal morphometry were performed to evaluate dendritic complexity and spine density 8 weeks post radiation exposure. | Significant reductions in number of dendritic branches by 1.5- (16O – 30 cGy), 1.8- (48Ti – 5 cGy), and 1.7-fold (48Ti – 30 cGy), number of branch points by 1.5- (16O – 30 cGy), 1.4- (48Ti – 5 cGy), and 1.8-fold (48Ti – 30 cGy), total dendritic length by 1.5- (16O – 5 cGy), 1.8- (16O – 30 cGy), 1.5- (48Ti – 5 cGy), and 1.7-fold (48Ti – 30 cGy), number of spines by 1.5- (16O – 5 cGy), 1.8- (16O – 30 cGy), 1.7- (48Ti – 5 cGy), 1.9-fold (48Ti – 30 cGy), and spine density by 1.7- (16O – 5 cGy), 1.6- (16O – 30 cGy), 1and 1.5-fold (48Ti – 5 and 30 cGy). Significant increase in PSD-95 puncta by 1.5-fold (all doses and radiation types) 8 weeks post-irradiation.
Kiffer et al., 2020 | In vivo. Male mice received whole-body 1H and 16O irradiation at 0.5 and 0.1 Gy, respectively. The dose rates were 18-19 cGy/min (1H irradiation) and 18-33 cGy/min (16O irradiation). Golgi staining was performed for dendritic morphology quantification and spine analyses. | Dentate gyrus dendritic complexity increased by 1.4-fold after 0.5 Gy (1H) and 0.1 Gy (16O) combined irradiation.
Klein et al., 2021 | In vivo. Male mice received whole-body simulated galactic cosmic irradiation (1H, 16O, 4He, 28Si, 56Fe) at 5 and 30 cGy. The dose rate was 5 cGy/min for the mixed-ion simulated galactic cosmic radiation (GCR). Electrophysiological measurements were then taken to assess changes in synaptic signaling within the CA1 region of the hippocampus. | 30 cGy of mixed-ion GCR causes CA1 pyramidal neurons to have elevated amplitudes in the spontaneous inhibitory postsynaptic currents (sIPSC) with a mean difference score (Mdiff) of 5.54 pA. There was also a decrease in the sIPSC rise times (Mdiff = -0.45 ms). These results show that GCR leads to enhanced inhibitory synaptic signaling.
Time Concordance
References | Experimental Description | Results
Vipan K. Parihar, Pasha, et al., 2015 | In vivo. Male transgenic mice were exposed to whole body proton irradiation at a dose of 0.1 or 1 Gy. This was done using 250 MeV plateau phase protons at a dose rate of 0.25 Gy/min. Mice were sacrificed at 10 or 30 days post-irradiation, then fluorescent imaging was performed on hippocampal neurons expressing the EGFP transgene to analyze changes in dendritic tree. Immunohistochemistry was also performed to measure synaptic proteins. | Time-dependent increase in PSD-95 of 1.6- (10 days) and 2.1-fold (30 days). Time-dependent decrease in synaptophysin of 1.4- (10 days) and 1.9-fold (30 days) in the dentate hilus.
Bellone et al., 2015 | In vivo. Male mice received whole-body irradiation with 0.5 Gy of 150 MeV protons at a rate of 1.5-2.5 Gy/min. Electrophysiological experiments were conducted to measure synaptic response changes. | After 9 months, exposure to 0.5 Gy of proton irradiation resulted in an increase in postsynaptic excitability by 53% at 1.50 mA stimulation. Synaptic efficacy was increased by 118%. fEPSP (excitatory postsynaptic potential) slopes increased approximately 15 – 46% at least 60 min post-stimulation. There were no changes in presynaptic ability.
J. R. Fike et al., 1984 | In vivo. Male beagle dogs were exposed to 10, 15, 30 Gy of X-irradiation at a rate of 3 Gy/min. Computed tomography (CT) scan and histological examination were performed to identify differences in tissue density within the cerebrum. | Animals receiving 10 Gy had no response up to 12 months. Time to maximum computed tomography (CT) response was 6.3 months for 15 Gy and 5.2 months for 30 Gy.
Chakraborti et al., 2012 | In vivo. Male mice were irradiated with a single dose of 10 Gy from a 137Cs source at a rate of 1.67 Gy/min. After harvesting, neurons underwent Golgi staining to analyze changes in spine density and morphology. | 10 Gy of gamma irradiation led to a time-dependent decrease in spine density in the dentate gyrus by 11.9% (1 week) and 26.9% (1 month), a significant reduction in proportion of mushroom spines by 24.3% (1 week) and 15.7% (1 month), a significant decrease in the number of thin spines by 11.49% (1 week) and 13.2% (1 month), and a significant increase in number of mushroom spines by 12.1% (1 week) and 25.3% (1 month).
Okamoto et al., 2009 | In vitro. Primary neurons from the hippocampi of fetal rats were exposed to 0.5, 4 and 10 Gy of X-rays. Immunofluorescence was performed to analyze synaptic proteins and TUNEL staining was performed to identify neuronal apoptosis. | Significant increase in apoptosis of neurons of 1.3- (0.5 Gy), 1.9- (4 Gy), and 2.5-fold (10 Gy) at 7 days post-irradiation and 1.4- (0.5 Gy), 2.3- (4 Gy), and 2.6-fold (10 Gy) at 14 days post-irradiation. Significant decrease in F-actin clusters of 1.4-fold (10 Gy) at 7 days, and 1.4- (4 Gy) and 1.5-fold (10 Gy) at 14 days. Significant decrease in drebrin of 1.8-fold (10 Gy) at 7 days, and 1.7- (4 Gy) and 1.5-fold (10 Gy) at 14 days. Significant decrease in Synapsin-I of 1.1-fold (10 Gy) at 14 days.
Panagiotakos et al., 2007 | In vivo. Female Sprague Dawley rat brains were irradiated with X-rays at 25 Gy (117.5 cGy/min) while shielding the olfactory bulb. Immunohistochemistry, stereological analysis, fluorescence intensity quantification, electron microscopy and magnetic resonance imaging were preformed to assess long term radiation damage 24 h to 15 months post irradiation. | The number of BrdU+ cells in the subventricular zone (SVZ) decreased significantly 15 months post irradiation (average number of BrdU+cells was 5,541+/−624 compared to the control group of 34,680+/−9,413). Doublecortin (DCX)-expressing neuroblasts were lost permanently immediately post irradiation.

Feedback loops:
NA

Taxonomic applicability:
Most evidence is derived from in vivo studies, predominately using rodent models, whereas evidence from dog models is low. The relationship is applicable in both sexes; however, adult males are used more often in animal studies. Limited studies demonstrate the relationship in preadolescent animals.

References:
Acharya, M. M. et al. (2019), "New concerns for neurocognitive function during deep space exposures to chronic, low dose-rate, neutron radiation", eNeuro, Vol. 6/4, Society for Neuroscience, Washington, https://doi.org/10.1523/ENEURO.0094-19.2019.
Allen, A. R. et al. (2015), "56Fe Irradiation Alters Spine Density and Dendritic Complexity in the Mouse Hippocampus", Radiation Research, Vol. 184/6, BioOne, Washington, https://doi.org/10.1667/RR14103.1.
Al Zaman, M. A. and Q. M. R. Nizam. (2022), "Study on Shielding Effectiveness of a Combined Radiation Shield for Manned Long Termed Interplanetary Expeditions", Journal of Space Safety Engineering, Vol. 9/1, Elsevier, Amsterdam, https://doi.org/10.1016/j.jsse.2021.12.003.
Bellone, J. A. et al. (2015), "A single low dose of proton radiation induces long-term behavioral and electrophysiological changes in mice", Radiation Research, Vol. 184/2, BioOne, Washington, https://doi.org/10.1667/RR13903.1.
Cekanaviciute, E., S. Rosi and S. V. Costes. (2018), "Central Nervous System Responses to Simulated Galactic Cosmic Rays", International Journal of Molecular Sciences, Vol. 19/11, Multidisciplinary Digital Publishing Institute (MDPI), Basel, https://doi.org/10.3390/IJMS19113669.
Chakraborti, A. et al. (2012), "Cranial Irradiation Alters Dendritic Spine Density and Morphology in the Hippocampus", PLOS ONE, Vol. 7/7, Public Library of Science, San Francisco, https://doi.org/10.1371/JOURNAL.PONE.0040844.
Chiang, C. S., W. H. McBride and H. Rodney Withers. (1993), "Myelin-associated changes in mouse brain following irradiation", Radiotherapy and Oncology, Vol. 27/3, Elsevier, Amsterdam, https://doi.org/10.1016/0167-8140(93)90079-N.
DeCarolis, N. A. et al. (2014), "56Fe particle exposure results in a long-lasting increase in a cellular index of genomic instability and transiently suppresses adult hippocampal neurogenesis in vivo", Life Sciences in Space Research, Vol. 2, https://doi.org/10.1016/j.lssr.2014.06.004.
Dhikav, V. and K. Anand. (2012), "Hippocampus in health and disease: An overview", Annals of Indian Academy of Neurology, Vol. 15/4, Wolters Kluwer, Alphen aan den Rijn, https://doi.org/10.4103/0972-2327.104323.
Drobny, J. G. (2013), "Introduction", Ionizing Radiation and Polymers (pp. 1–10), Elsevier, Amsterdam, https://doi.org/10.1016/B978-1-4557-7881-2.00001-8.
Einor, D. et al. (2016), "Ionizing radiation, antioxidant response and oxidative damage: A meta-analysis", Science of The Total Environment, Vols. 548–549, Elsevier, Amsterdam, https://doi.org/10.1016/j.scitotenv.2016.01.027.
Fike, J. R. et al. (1984), "Computed Tomography Analysis of the Canine Brain: Effects of Hemibrain X Irradiation", Radiation Research, Vol. 99/2, Allen Press, Lawrence, https://doi.org/10.2307/3576373.
Hainmueller, T. and M. Bartos. (2020), "Dentate gyrus circuits for encoding, retrieval and discrimination of episodic memories", Nature Reviews Neuroscience, Vol. 21/3, Springer Nature, Berlin, https://doi.org/10.1038/s41583-019-0260-z.
Harris, K. M. and J. K. Stevens. (1989), "Dendritic spines of CA 1 pyramidal cells in the rat hippocampus: serial electron microscopy with reference to their biophysical characteristics", Journal of Neuroscience, Vol. 9/8, Society for Neuroscience, Washington, https://doi.org/10.1523/JNEUROSCI.09-08-02982.1989.
Hladik, D. and S. Tapio. (2016), "Effects of ionizing radiation on the mammalian brain", Mutation Research - Reviews in Mutation Research, Vol. 770, Elsevier B.V., Amsterdam, https://doi.org/10.1016/j.mrrev.2016.08.003.
HR, C. C. M. W. W. (1993), "Radiation-induced astrocytic and microglial response in mouse brain", papers3://publication/uuid/729C572E-9A43-4EF4-A184-8A9DAD8CBC38.
Jarrard, L. E. (1993), "On the role of the hippocampus in learning and memory in the rat", Behavioral and Neural Biology, Vol. 60/1, Academic Press, Cambridge, https://doi.org/10.1016/0163-1047(93)90664-4.
Jiang, X. et al. (2014), "A GSK-3β Inhibitor Protects Against Radiation Necrosis in Mouse Brain", International Journal of Radiation Oncology*Biology*Physics, Vol. 89/4, Elsevier, Amsterdam, https://doi.org/10.1016/J.IJROBP.2014.04.018.
Kiffer, F. et al. (2020), "Late Effects of 1H + 16O on Short-Term and Object Memory, Hippocampal Dendritic Morphology and Mutagenesis", Frontiers in Behavioral Neuroscience, Vol. 14, Frontiers Media S.A., https://doi.org/10.3389/fnbeh.2020.00096.
Klein, P. M. et al. (2021), "Detrimental impacts of mixed-ion radiation on nervous system function", Neurobiology of Disease, Vol. 151, Elsevier, https://doi.org/10.1016/j.nbd.2021.105252.
Krukowski, K. et al. (2018a), "Female mice are protected from space radiation-induced maladaptive responses", Brain, Behavior, and Immunity, Vol. 74, Academic Press Inc., https://doi.org/10.1016/j.bbi.2018.08.008.
Krukowski, K. et al. (2018b), "Temporary microglia-depletion after cosmic radiation modifies phagocytic activity and prevents cognitive deficits", Scientific Reports 2018 8:1, Vol. 8/1, Nature Publishing Group, Berlin, https://doi.org/10.1038/s41598-018-26039-7.
Lalkovičová, M. (2022), "Neuroprotective agents effective against radiation damage of central nervous system", Neural Regeneration Research, Vol. 17/9, https://doi.org/10.4103/1673-5374.335137.
Manda, K., M. Ueno and K. Anzai. (2008a), "Memory impairment, oxidative damage and apoptosis induced by space radiation: Ameliorative potential of α-lipoic acid", Behavioural Brain Research, Vol. 187/2, Elsevier, Amsterdam, https://doi.org/10.1016/j.bbr.2007.09.033.
Manda, K., M. Ueno and K. Anzai. (2008b), "Space radiation-induced inhibition of neurogenesis in the hippocampal dentate gyrus and memory impairment in mice: ameliorative potential of the melatonin metabolite, AFMK", Journal of Pineal Research, Vol. 45/4, John Wiley & Sons, Inc., Hoboken, https://doi.org/10.1111/j.1600-079X.2008.00611.x.
Martinez-López, W. and M. P. Hande. (2020), "Health effects of exposure to ionizing radiation", Advanced Security and Safeguarding in the Nuclear Power Industry (pp. 81–97), Elsevier, Amsterdam, https://doi.org/10.1016/B978-0-12-818256-7.00004-0.
Ming, G. and H. Song. (2011), "Adult Neurogenesis in the Mammalian Brain: Significant Answers and Significant Questions", Neuron, Vol. 70/4, NIH Public Access, https://doi.org/10.1016/J.NEURON.2011.05.001.
Miry, O. et al. (2021), "Life-long brain compensatory responses to galactic cosmic radiation exposure", Scientific Reports, Vol. 11/1, https://doi.org/10.1038/s41598-021-83447-y.
Mizumatsu, S. et al. (2003), "Extreme sensitivity of adult neurogenesis to low doses of X-irradiation", Cancer Research, Vol. 63/14.
Monje, M. L., H. Toda and T. D. Palmer. (2003), "Inflammatory Blockade Restores Adult Hippocampal Neurogenesis", Science, Vol. 302/5651, American Association for the Advancement of Science, Washington, https://doi.org/10.1126/SCIENCE.1088417.
Okamoto, M. et al. (2009), "Effect of radiation on the development of immature hippocampal neurons in vitro", Radiation Research, Vol. 172/6, BioOne, Washington, https://doi.org/10.1667/RR1741.1.
Panagiotakos, G. et al. (2007), "Long-Term Impact of Radiation on the Stem Cell and Oligodendrocyte Precursors in the Brain", PLoS ONE, Vol. 2/7, https://doi.org/10.1371/journal.pone.0000588.
Parihar, V. K. et al. (2016), "Cosmic radiation exposure and persistent cognitive dysfunction", Scientific Reports, Vol. 6/June, Nature Publishing Group, Berlin, https://doi.org/10.1038/srep34774.
Parihar, V. K. et al. (2015), "What happens to your brain on the way to Mars", Science Advances, Vol. 1/4, American Association for the Advancement of Science, Washington, https://doi.org/10.1126/SCIADV.1400256.
Parihar, V. K. et al. (2014), "Persistent changes in neuronal structure and synaptic plasticity caused by proton irradiation", Brain Structure and Function 2014 220:2, Vol. 220/2, Springer Nature, Berlin, https://doi.org/10.1007/S00429-014-0709-9.
Parihar, V. K. and C. L. Limoli. (2013), "Cranial irradiation compromises neuronal architecture in the hippocampus", Proceedings of the National Academy of Sciences of the United States of America, Vol. 110/31, National Academy of Sciences, Washingtonhttps://doi.org/10.1073/pnas.1307301110.
Reisz, J. A. et al. (2014), "Effects of Ionizing Radiation on Biological Molecules—Mechanisms of Damage and Emerging Methods of Detection", Antioxidants & Redox Signaling, Vol. 21/2, Mary Ann Liebert, Inc., New Rochelle, https://doi.org/10.1089/ars.2013.5489.
Rola, R. et al. (2005), "High-LET radiation induces inflammation and persistent changes in markers of hippocampal neurogenesis", Radiation Research (Volume 164, pp. 556–560), BioOne, Washington, https://doi.org/10.1667/RR3412.1.
Rola, R. et al. (2007), "Lack of extracellular superoxide dismutase (EC-SOD) in the microenvironment impacts radiation-induced changes in neurogenesis", Free Radical Biology and Medicine, Vol. 42/8, Pergamon, Bergama, https://doi.org/10.1016/J.FREERADBIOMED.2007.01.020.
Shirai, K. et al. (2006), "Differential effects of x-irradiation on immature and mature hippocampal neurons in vitro", Neuroscience Letters, Vol. 399/1–2, Elsevier, Amsterdam, https://doi.org/10.1016/j.neulet.2006.01.048.
Shirai, K. et al. (2013), "X Irradiation Changes Dendritic Spine Morphology and Density through Reduction of Cytoskeletal Proteins in Mature Neurons", Radiation Research, Vol. 179/6, Allen Press, Lawrence, https://doi.org/10.1667/RR3098.1.
Takahashi, H. et al. (2003), "Drebrin-Dependent Actin Clustering in Dendritic Filopodia Governs Synaptic Targeting of Postsynaptic Density-95 and Dendritic Spine Morphogenesis", The Journal of Neuroscience, Vol. 23/16, Society for Neuroscience, Washington, https://doi.org/10.1523/JNEUROSCI.23-16-06586.2003.
Tiller-Borcich, J. K. et al. (1987), "Pathology of Delayed Radiation Brain Damage: An Experimental Canine Model", Radiation Research, Vol. 110/2, Allen Press, Lawrence, https://doi.org/10.2307/3576896.
Whoolery, C. W. et al. (2017), "Whole-body exposure to 28Si-radiation dose-dependently disrupts dentate gyrus neurogenesis and proliferation in the short term and new neuron survival and contextual fear conditioning in the long term", Radiation Research, Vol. 188/5, Radiation Research Society, https://doi.org/10.1667/RR14797.1.